iAM_Pf480: Ubiquinone and other terpenoid-quinone biosynthesis
Organism: Plasmodium falciparum 3D7
1 reaction and 1 gene.
The model file names no subsystems; reactions are grouped by the subsystem or pathway that their identifiers have in BiGG, VMH, KEGG or MetaCyc, so a group may be only a fragment of its pathway.

- All-trans-Heptaprenyl diphosphate + Isopentenyl diphosphate -> All-trans-Octaprenyl diphosphate + Diphosphate in the cytosol. R05611, encoded by OPP [PF3D7_0202700].